allantoin degradation to ureidoglycolate I (urea producing)

Organism: Arabidopsis thaliana
Source: AraCyc PMN 17

Reactions in order:
1. (S)-(+)-allantoin + H2O => H+ + allantoate (EC 3.5.2.5; ALLANTOINASE-RXN)
   enzyme: allantoinase, encoded by AT4G04955
2. H2O + allantoate => (S)-ureidoglycolate + urea (EC 3.5.3.4; ALLANTOICASE-RXN)
   no enzyme is linked to this step in the database

Genes (1): ALN

Identifier: PWY-5697
Pathway class: Allantoin Degradation
Linked pathways: (S)-(+)-allantoin -> urate conversion to allantoin I

Summary:
Supporting evidence for this pathway in Arabidopsis thaliana col: This pathway is on the list of Common Viridiplantae Pathways (CVP) generated for the COMET project, which includes pathways that are thought to be present in all or most Viridiplantae species including algae. All UPP pathways are automatically imported into databases regardless of Pathologic predictions. Summary from MetaCyc: Many organisms that degrade (S)-(+)-allantoin do so with the concomitant production of urea. There are two steps in which urea can form during allantoin degradation, and the first of them is the conversion of allantoate to (S)-ureidoglycolate (other organisms can perform this conversion with production of ammonia, see allantoin degradation to ureidoglycolate II (ammonia producing)). The enzyme responsible for this reaction is allantoicase, also known as allantoate amidinohydrolase. The urea that is formed is usually broken down to ammonia, either directly, by the enzyme urease, or in two steps, via the intermediate urea-1-carboxylate (see Urea Degradation).
